Metabolic-stress circuitry linking nutritional biomarkers to OA pathogenesis
Immunonutritional biomarkers in osteoarthritis: mechanistic insights and prognostic potential. Jing Dan, et al. Front Immunol. 2026 Mar 27;17(NA). PMC13065673, F3

Metabolic-stress circuitry linking nutritional biomarkers to OA pathogenesis. This schematic illustrates how major OA-associated drivers, including aging and cellular senescence, injury and trauma, and obesity, converge on three core regulatory axes of metabolic stress: dysregulated energy sensing, mitochondrial dysfunction, and impaired metabolic flexibility. Dysregulated energy sensing is represented by the AMPK–SIRT–mTOR network, while mitochondrial dysfunction is coupled to oxidative stress, and impaired metabolic flexibility is characterized by substrate imbalance and reduced adaptive capacity. Nutritional biomarkers are positioned as upstream modulators of these axes, encompassing micronutrient-related states, lipid and amino acid profiles, and protein-energy/nutrition-inflammation indices such as serum albumin and PNI. Perturbation of these interconnected pathways promotes inflammatory activation, chondrocyte apoptosis and senescence, and disruption of the joint tissue microenvironment, ultimately contributing to the core pathological outcome of accelerated OA progression. OA, osteoarthritis; AMPK, AMP-activated protein kinase; SIRT, sirtuin; mTOR, mechanistic target of rapamycin; IL-1β, interleukin-1 beta; TNF-α, tumor necrosis factor alpha; PNI, prognostic nutritional index

Possible Homo sapiens genes, matched automatically to the figure's text: FTH1, GPX4, ACSL4
